Candidate Homo sapiens genes, from OCR of the figure and alias matching: RHEB, MTOR, MLST8

Caption: Model for regulation of mTORC1 signaling by mTOR S1261 phosphorylation. We propose that insulin activates mTORC1 via a series of tightly regulated biochemical steps, allowing mTORC1 to respond appropriately to divergent and dynamic environmental cues. Insulin signals via PI3K and Akt to suppress TSC and thus activate Rheb. Akt directly phosphorylates TSC2 () and PRAS40 (, ) to cooperatively activate mTORC1. Insulin signaling via PI3K/TSC/Rheb promotes mTOR S1261 phosphorylation (step 1) (see Discussion for more details), which likely cooperates with other inputs to activate the mTORC1 kinase (step 2). Active mTORC1 phosphorylates itself (on S2481) as well as its partners (e.g., raptor [our data and reference ] and PRAS40 [, , ]) (step 3), culminating in the phosphorylation of substrates (e.g., S6K1, 4EBP1) (step 4) and cell growth (step 5). Not shown is the recently described AMPK-mediated phosphorylation of raptor upon induction of energy stress () and the RSK-mediated phosphorylation of raptor upon mitogenic stimulation of the MAPK pathway (), events that inhibit and activate mTORC1 signaling, respectively. Taken together, the emerging data suggest that multiple phosphorylation events on mTOR and its partners cooperate to regulate the activation state of mTORC1, both positively and negatively.
Paper: Site-Specific mTOR Phosphorylation Promotes mTORC1-Mediated Signaling and Cell Growth  . Hugo A. Acosta-Jaquez, et al. Mol Cell Biol. 2009 Aug;29(15):4308-4324. PMC2715808, FIG. 8
Pathway figure: Regulation of mTORC1 signaling by mTOR S1261 phosphorylation
